Organism: Mus musculus
Source: PhosphoSitePlus regulatory sites

Modified sites with a known effect (1):
- T972 phosphorylation: DGQEEQVtTRL____ | function: receptor desensitization, induced; molecular association, regulation; receptor desensitization, altered | other binding: Other (disrupted) | note: required for desensitization after stimulation by carbachol; disrupts interaction with Phosphatidylinositol 4,5-bisphosphate | PMID 15843439; 33933453

Protein: Trpc5 (transient receptor potential cation channel, subfamily C, member 5)
Protein type: Channel, cation; Membrane protein, integral; Membrane protein, multi-pass
UniProt: Q9QX29
